Histamine (part 1 of 2)
Homo sapiens, Comparative Toxicogenomics Database, MeSH D006632

Histamine results in increased expression of protein:
- GUSB, IL6 (PMID 11238657)
- IL12A, IL12B (PMID 15843518)
- CSF2 (PMID 9856766)
- CXCL8 (PMID 11336536)
- F3 (PMID 16009787)
- IL16 (PMID 12235264)
- IL18 (PMID 16723495)
- MUC5AC (PMID 17622767)
- STAT6 (PMID 12755381)

Histamine results in increased expression of mRNA:
- CLCA1, MUC5AC (PMID 17622767)
- CXCL8, IL6 (PMID 29452068)
- F3 (PMID 16009787)
- HRH1 (PMID 23333628)
- MMP1 (PMID 17656145)
- PDE4B (PMID 11131300)
- PLA2G4A (PMID 9609743)

Histamine results in increased phosphorylation of protein:
- MAPK1, MAPK3 (PMID 17656145)
- NFKBIA, RELA (PMID 29452068)
- NOS2, STK11 (PMID 21145922)

Histamine results in increased activity of protein:
- HRH2, HRH4 (PMID 15843518)
- ADRB2 (PMID 17196553)
- F3 (PMID 16009787)
- HRH1 (PMID 11238657)

Histamine results in increased secretion of protein:
- CSF2, CXCL8 (PMID 10051702)
- IL6, MUC5AC (PMID 29452068)
- MMP1 (PMID 17656145)

Histamine affects the localization of protein:
- NFKB1, RELA (PMID 11336536)
- AQP5 (PMID 19443731)
- HRH2 (PMID 15961859)

Histamine results in decreased expression of protein:
- IL12A, IL12B (PMID 9819373)
- AQP5 (PMID 29452068)

Histamine affects the expression of protein:
- CD14 (PMID 14499251)
- HRH2 (PMID 9681472)
- IFNG (PMID 17346280)

Histamine results in decreased expression of mRNA:
- IL12A, IL12B (PMID 9819373)

Histamine results in decreased phosphorylation of protein:
- CREB1 (PMID 29452068)

Histamine binds to protein:
- SLC18A2 (PMID 7912402)

Interactions in context:
- 2-(4-morpholinyl)-8-phenyl-4H-1-benzopyran-4-one inhibits the reaction [[BCR protein mutant form binds to ABL1 protein mutant form] which results in increased chemical synthesis of Histamine] (PMID 16849647)
- [BCR protein mutant form binds to ABL1 protein mutant form] which results in increased chemical synthesis of Histamine (PMID 16849647)
- Imatinib Mesylate inhibits the reaction [[BCR protein mutant form binds to ABL1 protein mutant form] which results in increased chemical synthesis of Histamine] (PMID 16849647)
- nilotinib inhibits the reaction [[BCR protein mutant form binds to ABL1 protein mutant form] which results in increased chemical synthesis of Histamine] (PMID 16849647)
- Histamine promotes the reaction [Isoproterenol results in increased activity of ADRB2 protein] (PMID 17196553)
- ALOX5 protein results in increased susceptibility to [Histamine results in increased abundance of Leukotriene B4] (PMID 9609743)
- zileuton inhibits the reaction [ALOX5 protein results in increased susceptibility to [Histamine results in increased abundance of Leukotriene B4]] (PMID 9609743)
- ALOX5AP protein results in increased susceptibility to [Histamine results in increased abundance of Leukotriene B4] (PMID 9609743)
- L 655238 inhibits the reaction [ALOX5AP protein results in increased susceptibility to [Histamine results in increased abundance of Leukotriene B4]] (PMID 9609743)
- MK-886 inhibits the reaction [ALOX5AP protein results in increased susceptibility to [Histamine results in increased abundance of Leukotriene B4]] (PMID 9609743)
- AOC1 protein results in increased metabolism of Histamine (PMID 12072962)
- Glycyrrhizic Acid inhibits the reaction [Histamine results in decreased expression of AQP5 protein] (PMID 29452068)
- prolinedithiocarbamate inhibits the reaction [Histamine results in decreased expression of AQP5 protein] (PMID 29452068)
- Lipopolysaccharides promotes the reaction [Histamine results in increased expression of CCL2 protein] (PMID 11336536)
- TNF protein promotes the reaction [Histamine results in increased expression of CCL2 protein] (PMID 11336536)
- [HRH4 protein results in increased susceptibility to Histamine] which results in decreased expression of CCND1 protein (PMID 22363581)
- HRH2 protein affects the reaction [Histamine affects the expression of CD14 protein] (PMID 14499251)
- [alpha-fluoromethylhistamine results in decreased chemical synthesis of Histamine] which results in decreased expression of CD40 protein (PMID 11306145)
- [tiotidine inhibits the reaction [Histamine binds to and results in increased activity of HRH2 protein]] which results in decreased expression of CD40 protein (PMID 11306145)
- [Triprolidine inhibits the reaction [Histamine binds to and results in increased activity of HRH1 protein]] which results in decreased expression of CD40 protein (PMID 11306145)
- Famotidine inhibits the reaction [Histamine inhibits the reaction [Lipopolysaccharides results in increased expression of CD80 protein]] (PMID 12538815)
- Histamine inhibits the reaction [Lipopolysaccharides results in increased expression of CD80 protein] (PMID 12538815)
- Ranitidine inhibits the reaction [Histamine inhibits the reaction [Lipopolysaccharides results in increased expression of CD80 protein]] (PMID 12538815)
- [HRH4 protein results in increased susceptibility to Histamine] which results in decreased expression of CDK2 protein (PMID 22363581)
- [HRH4 protein results in increased susceptibility to Histamine] which results in increased expression of CDKN1A protein (PMID 22363581)
- [HRH4 protein results in increased susceptibility to Histamine] which results in increased expression of CDKN1B protein (PMID 22363581)
- Glycyrrhizic Acid inhibits the reaction [Histamine results in decreased phosphorylation of CREB1 protein] (PMID 29452068)
- prolinedithiocarbamate inhibits the reaction [Histamine results in decreased phosphorylation of CREB1 protein] (PMID 29452068)
- Particulate Matter analog promotes the reaction [Histamine results in increased secretion of CSF2 protein] (PMID 10051702)
- Vehicle Emissions analog promotes the reaction [Histamine results in increased secretion of CSF2 protein] (PMID 10051702)
- Cyclosporine inhibits the reaction [Histamine results in increased expression of CXCL8 mRNA] (PMID 9609743)
- Dexamethasone inhibits the reaction [Histamine results in increased expression of CXCL8 mRNA] (PMID 9609743)
- Dexamethasone inhibits the reaction [Histamine results in increased expression of CXCL8 protein] (PMID 9609743)
- Diphenhydramine inhibits the reaction [Histamine results in increased expression of CXCL8 mRNA] (PMID 9609743)
- Diphenhydramine inhibits the reaction [Histamine results in increased expression of CXCL8 protein] (PMID 11336536, 9609743)
- Glycyrrhizic Acid inhibits the reaction [Histamine results in increased expression of CXCL8 mRNA] (PMID 29452068)
- Glycyrrhizic Acid inhibits the reaction [Histamine results in increased secretion of CXCL8 protein] (PMID 29452068)
- [Histamine co-treated with lipopolysaccharide, E. coli O26-B6] results in decreased expression of CXCL8 mRNA (PMID 29594315)
- Histamine results in increased activity of [CXCL8 protein binds to RELA protein] (PMID 9609743)
- L 655238 inhibits the reaction [Histamine results in increased expression of CXCL8 mRNA] (PMID 9609743)
- Leukotriene B4 inhibits the reaction [zileuton inhibits the reaction [Histamine results in increased expression of CXCL8 protein]] (PMID 9609743)
- Lipopolysaccharides promotes the reaction [Histamine results in increased expression of CXCL8 protein] (PMID 11336536)
- MK-886 inhibits the reaction [Histamine results in increased expression of CXCL8 mRNA] (PMID 9609743)
- MK-886 inhibits the reaction [Histamine results in increased expression of CXCL8 protein] (PMID 9609743)
- Particulate Matter analog promotes the reaction [Histamine results in increased secretion of CXCL8 protein] (PMID 10051702)
- prolinedithiocarbamate inhibits the reaction [Histamine results in increased expression of CXCL8 mRNA] (PMID 29452068)
- prolinedithiocarbamate inhibits the reaction [Histamine results in increased secretion of CXCL8 protein] (PMID 29452068)
- TNF protein promotes the reaction [Histamine results in increased expression of CXCL8 protein] (PMID 11336536)
- Vehicle Emissions analog promotes the reaction [Histamine results in increased secretion of CXCL8 protein] (PMID 10051702)
- zileuton inhibits the reaction [Histamine results in increased expression of CXCL8 mRNA] (PMID 9609743)
- zileuton inhibits the reaction [Histamine results in increased expression of CXCL8 protein] (PMID 9609743)
- EDN1 protein results in decreased activity of [Atropine co-treated with Histamine] (PMID 12906840)
- EGFR protein affects the reaction [Histamine results in increased secretion of MMP1 protein] (PMID 17656145)
- 2-(2-amino-3-methoxyphenyl)-4H-1-benzopyran-4-one inhibits the reaction [Histamine results in increased expression of F3] (PMID 16009787)
- 2-(4-morpholinyl)-8-phenyl-4H-1-benzopyran-4-one promotes the reaction [Histamine results in increased expression of F3] (PMID 16009787)
- Chlorpheniramine inhibits the reaction [Histamine results in increased expression of F3] (PMID 16009787)
- Diphenhydramine inhibits the reaction [Histamine results in increased expression of F3] (PMID 16009787)
- [Histamine co-treated with splitomicin] results in increased expression of F3 protein (PMID 20978007)
- pyrazolanthrone inhibits the reaction [Histamine results in increased expression of F3] (PMID 16009787)
- Pyrilamine inhibits the reaction [Histamine results in increased activity of F3 protein] (PMID 16009787)
- Pyrilamine inhibits the reaction [Histamine results in increased expression of F3] (PMID 16009787)
- SB 203580 inhibits the reaction [Histamine results in increased expression of F3] (PMID 16009787)
- Wortmannin promotes the reaction [Histamine results in increased expression of F3] (PMID 16009787)
- FCER1A polymorphism affects the secretion of Histamine (PMID 17125826)
- Famotidine inhibits the reaction [[Histamine binds to and results in increased activity of HRH2 protein] which results in increased expression of FOS mRNA] (PMID 9187264)
- [Histamine binds to and results in increased activity of HRH2 protein] which results in increased expression of FOS mRNA (PMID 9187264)
- fexofenadine inhibits the reaction [[Histamine binds to and results in increased activity of HRH1 protein] which results in increased expression of GUSB protein] (PMID 11238657)
- fexofenadine inhibits the reaction [Histamine results in increased expression of GUSB protein] (PMID 11238657)
- HRH1 protein promotes the reaction [Histamine results in increased expression of GUSB protein] (PMID 11238657)
- [Troglitazone results in decreased expression of HDC mRNA] which results in decreased secretion of Histamine (PMID 11834241)
- HNMT protein results in increased methylation of Histamine (PMID 7943261)
- SK&F 91488 inhibits the reaction [HNMT protein results in increased methylation of Histamine] (PMID 7943261)
- 1-Methyl-3-isobutylxanthine inhibits the reaction [HRH1 protein promotes the reaction [Histamine results in decreased abundance of Cyclic AMP]] (PMID 2419744)
- Astemizole inhibits the reaction [Histamine results in decreased activity of [KCNQ2 protein co-treated with KCNQ3 protein co-treated with HRH1 protein]] (PMID 12147327)
- Emodin inhibits the reaction [Histamine results in increased activity of HRH1 protein] (PMID 30155694)
- fexofenadine inhibits the reaction [[Histamine binds to and results in increased activity of HRH1 protein] which results in increased abundance of Calcium] (PMID 11238657)
- Guanosine Triphosphate analog affects the reaction [Histamine inhibits the reaction [Pyrilamine binds to HRH1 protein]] (PMID 2419744)
- Histamine inhibits the reaction [Pyrilamine binds to HRH1 protein] (PMID 2419744)
- Histamine results in decreased activity of [KCNQ2 protein co-treated with KCNQ3 protein co-treated with HRH1 protein] (PMID 12147327)
- [Histamine results in increased activity of HRH1 protein] which results in increased abundance of Calcium (PMID 11238657)
- HRH1 affects the reaction [Histamine promotes the reaction [TLR2 results in increased expression of PTGS2]] (PMID 20040740)
- HRH1 protein affects the reaction [Histamine results in increased transport of fluorescein isothiocyanate bovine serum albumin] (PMID 32061592)
- HRH1 protein binds to Histamine (PMID 32061592)
- [HRH1 protein binds to Histamine] which results in increased import of Calcium (PMID 32061592)
- HRH1 protein promotes the reaction [Histamine results in decreased abundance of Cyclic AMP] (PMID 2419744)
- HRH1 protein promotes the reaction [Histamine results in increased export of Calcium] (PMID 2419744)
- HRH1 protein promotes the reaction [Histamine results in increased expression of IL6 protein] (PMID 11238657)
- HRH1 protein promotes the reaction [Histamine results in increased metabolism of Phosphatidylinositols] (PMID 2419744)
- Quercetin inhibits the reaction [Histamine results in increased expression of HRH1 mRNA] (PMID 23333628)
- Triprolidine inhibits the reaction [Histamine binds to and results in increased activity of HRH1 protein] (PMID 11306145)
- [Triprolidine inhibits the reaction [Histamine binds to and results in increased activity of HRH1 protein]] which results in decreased expression of PTPRC protein (PMID 11306145)
- Triprolidine inhibits the reaction [[Histamine results in increased activity of HRH1 protein] which results in increased abundance of Calcium] (PMID 11527950)
- Triprolidine inhibits the reaction [HRH1 protein promotes the reaction [Histamine results in decreased abundance of Cyclic AMP]] (PMID 2419744)
- Triprolidine inhibits the reaction [HRH1 protein promotes the reaction [Histamine results in increased export of Calcium]] (PMID 2419744)
- Triprolidine inhibits the reaction [HRH1 protein promotes the reaction [Histamine results in increased metabolism of Phosphatidylinositols]] (PMID 2419744)
- Burimamide inhibits the reaction [[Cyclic AMP binds to and results in increased activity of HRH2 protein] which results in increased abundance of Histamine] (PMID 9681472)
- Burimamide inhibits the reaction [Histamine binds to and results in increased activity of HRH2 protein] (PMID 9681472)
- [Cimetidine binds to and results in decreased activity of HRH2 protein] results in decreased susceptibility to [Histamine co-treated with [Oxygen deficiency co-treated with Oxygen]] (PMID 22926047)
- Cimetidine inhibits the reaction [HRH2 protein promotes the reaction [Histamine results in increased expression of IL16 protein]] (PMID 12235264)
- Cyclic AMP promotes the reaction [[Histamine results in increased activity of HRH2 protein] which results in decreased expression of IL12A protein] (PMID 15843518)
- Cyclic AMP promotes the reaction [[Histamine results in increased activity of HRH2 protein] which results in decreased expression of IL12B protein] (PMID 15843518)
- [Histamine affects the localization of HRH2 protein] which affects the degradation of HRH2 protein (PMID 15961859)
- Histamine binds to and results in increased activity of HRH2 protein (PMID 9681472)
- [Histamine binds to and results in increased activity of HRH2 protein] which results in decreased expression of IFNG mRNA (PMID 10569698)
- [Histamine binds to and results in increased activity of HRH2 protein] which results in increased abundance of Cyclic AMP (PMID 9187264, 9681472)
- [Histamine results in increased activity of HRH2 protein] which results in decreased expression of IL12A protein (PMID 15843518)
- [Histamine results in increased activity of HRH2 protein] which results in decreased expression of IL12B protein (PMID 15843518)
- HRH2 protein affects the reaction [Histamine inhibits the reaction [IL18 protein results in decreased expression of IL10 protein]] (PMID 11752121)
- HRH2 protein affects the reaction [Histamine inhibits the reaction [IL18 protein results in increased expression of ICAM1 protein]] (PMID 11752121)
- HRH2 protein affects the reaction [Histamine inhibits the reaction [IL18 protein results in increased expression of IFNG protein]] (PMID 11752121)
- HRH2 protein affects the reaction [Histamine inhibits the reaction [IL18 protein results in increased expression of [IL12A protein binds to IL12B protein]]] (PMID 11752121)
- HRH2 protein affects the reaction [Histamine inhibits the reaction [IL18 protein results in increased expression of TNF protein]] (PMID 11752121)
- HRH2 protein promotes the reaction [Histamine inhibits the reaction [Lipopolysaccharides results in increased expression of IFNG mRNA]] (PMID 10569698)
- HRH2 protein promotes the reaction [Histamine inhibits the reaction [Lipopolysaccharides results in increased expression of IFNG protein]] (PMID 10569698)
- HRH2 protein promotes the reaction [Histamine results in decreased expression of IL12A protein] (PMID 9819373)
- HRH2 protein promotes the reaction [Histamine results in decreased expression of IL12B protein] (PMID 9819373)
- HRH2 protein promotes the reaction [Histamine results in increased expression of IL16 protein] (PMID 12235264)
- tiotidine inhibits the reaction [Histamine binds to and results in increased activity of HRH2 protein] (PMID 11306145)
- [tiotidine inhibits the reaction [Histamine binds to and results in increased activity of HRH2 protein]] which results in decreased expression of PTPRC protein (PMID 11306145)
- Histamine binds to and results in increased activity of HRH3 protein (PMID 12706455)
- 1-((5-chloro-1H-indol-2-yl)carbonyl)-4-methylpiperazine inhibits the reaction [HRH4 protein results in increased susceptibility to Histamine] (PMID 22363581)
- Histamine binds to and results in increased activity of HRH4 protein (PMID 11181941)
- [Histamine binds to and results in increased activity of HRH4 protein] which results in increased abundance of Calcium (PMID 11181941)
- [Histamine binds to and results in increased activity of HRH4 protein] which results in increased phosphorylation of MAPK1 protein (PMID 11181941)
- [Histamine binds to and results in increased activity of HRH4 protein] which results in increased phosphorylation of MAPK3 protein (PMID 11181941)
- Histamine promotes the reaction [Guanosine 5'-O-(3-Thiotriphosphate) binds to HRH4 protein] (PMID 11181941)
- [Histamine results in increased activity of HRH4 protein] which results in decreased expression of IL12A protein (PMID 15843518)
- [Histamine results in increased activity of HRH4 protein] which results in decreased expression of IL12B protein (PMID 15843518)
- HRH4 protein results in increased susceptibility to Histamine (PMID 22363581)
- U 0126 inhibits the reaction [[Histamine results in increased activity of HRH4 protein] which results in decreased expression of IL12A protein] (PMID 15843518)
- U 0126 inhibits the reaction [[Histamine results in increased activity of HRH4 protein] which results in decreased expression of IL12B protein] (PMID 15843518)
- Famotidine inhibits the reaction [Histamine inhibits the reaction [IL18 protein results in increased expression of ICAM1 protein]] (PMID 11752121, 12364868)
- Famotidine inhibits the reaction [Histamine inhibits the reaction [Lipopolysaccharides results in increased expression of ICAM1 protein]] (PMID 12538815)
- Histamine inhibits the reaction [IL18 protein results in increased expression of ICAM1 protein] (PMID 11752121, 12364868)
- Histamine inhibits the reaction [Lipopolysaccharides results in increased expression of ICAM1 protein] (PMID 12538815)
- Ranitidine inhibits the reaction [Histamine inhibits the reaction [IL18 protein results in increased expression of ICAM1 protein]] (PMID 11752121)
- Ranitidine inhibits the reaction [Histamine inhibits the reaction [Lipopolysaccharides results in increased expression of ICAM1 protein]] (PMID 12538815)
- Cimetidine inhibits the reaction [Histamine inhibits the reaction [Lipopolysaccharides results in increased expression of IFNG protein]] (PMID 10569698)
- Famotidine inhibits the reaction [Histamine inhibits the reaction [IL18 protein results in increased expression of IFNG protein]] (PMID 11752121, 12364868)
- [Histamine co-treated with Ionomycin co-treated with Tetradecanoylphorbol Acetate] results in increased expression of IFNG mRNA (PMID 29594315)
- Histamine inhibits the reaction [IL18 protein results in increased expression of IFNG protein] (PMID 11752121, 12364868)
- Histamine inhibits the reaction [Lipopolysaccharides results in increased expression of IFNG mRNA] (PMID 10569698)
- Histamine inhibits the reaction [Lipopolysaccharides results in increased expression of IFNG protein] (PMID 10569698)
- [IL12A protein binds to IL12B protein] inhibits the reaction [Histamine inhibits the reaction [IL18 protein results in increased expression of IFNG protein]] (PMID 11752121)
- Ranitidine inhibits the reaction [Histamine inhibits the reaction [IL18 protein results in increased expression of IFNG protein]] (PMID 11752121)
- Ranitidine inhibits the reaction [Histamine inhibits the reaction [Lipopolysaccharides results in increased expression of IFNG protein]] (PMID 10569698)
- Famotidine inhibits the reaction [Histamine inhibits the reaction [IL18 protein results in decreased expression of IL10 protein]] (PMID 11752121)
- Histamine inhibits the reaction [IL18 protein results in decreased expression of IL10 protein] (PMID 11752121)
- [IL12A protein binds to IL12B protein] inhibits the reaction [Histamine inhibits the reaction [IL18 protein results in decreased expression of IL10 protein]] (PMID 11752121)
